Pathway figure: Regulation of Signal Transduction by DJ-1
Paper: Regulation of Signal Transduction by DJ-1. Stephanie E. Oh, et al. Adv Exp Med Biol. ;1037:97-131. PMC5821264, F2
Text mining of the figure suggests these Homo sapiens genes: SRC, TSC2, TSC1, RHEB, ELK1, SOD1, TH, DUSP1

Caption: 1. 6-Hydroxydopamine-induced oxidative stress may upregulate DJ-1 through activation of ERK1/2 ()2. DJ-1, but not its L166P mutant, protects cells from oxidative injury by activating ERK1/2 and MEK1/2 ()3. DJ-1 mediates dopamine (DA) homeostasis through activation of ERK1/2 and the resulting nuclear translocation of the transcription factor Nurr1 (; )4. DJ-1 activates the non-canonical MEK/ERK-mTOR pathway to activate autophagy (; )5. DJ-1 promotes oncogenic potential by activating the SRC/ERK/uPA axis ()6. DJ-1 interacts directly with ERK1/2 and may enhance the nuclear translocation of ERK1/2, where it can phosphorylate Elk1, leading to increased SOD expression ()7. DJ-1, but not its C106S mutant, can bind directly to and phosphorylate c-Raf, which can then activate MEK and ERK1/2 ()8. DJ-1, but not its L166P mutant, suppresses the expression of PP2A, an inhibitor of MEK1/2 and ERK1/2 family kinases ()9. DJ-1, but not its C106S mutant, may sequester p53 away from promoters in a DNA-binding affinity-dependent manner, resulting in downregulation of ERK1/2 inhibitor, DUSP1 ()[positive regulation is indicated by pointed arrows, and negative regulation is indicated by blunted arrows. Direct or known regulation is indicated by solid lines; indirect or unknown regulation is indicated by dotted lines]
